EC 4.3.1.28: L-lysine cyclodeaminase

Class: Lyases (EC 4.-.-.-) > Carbon-nitrogen lyases (EC 4.3.-.-) > Ammonia-lyases (EC 4.3.1.-)
Reaction catalysed:
- L-lysine = L-pipecolate + NH4(+)
Rhea reactions: L-lysine = L-pipecolate + NH4(+) (RHEA:34303)
Comments:
- The enzyme produces the non-proteinogenic amino acid L-pipecolate, which is incorporated into multiple secondary metabolite products, including rapamycin, tobulysin, virginiamycin and pristinamycin.
Cofactors recorded on its proteins: NAD(+) (1)
Pathways recorded on its proteins:
- Antibiotic biosynthesis (1)

Swiss-Prot proteins (1 in 1 organisms):
- Streptomyces rapamycinicus (strain ATCC 29253 / DSM 41530 / NRRL 5491 / AYB-994) (Streptomyces hygroscopicus (strain ATCC 29253)): rapL (Q54304)
